MNXR147774: steroid,reduced-adrenal-ferredoxin:oxygen oxidoreductase (11-hydroxylating)

Reaction: an 11beta-hydroxysteroid (MNXM10699) + 2 an oxidized adrenodoxin (MNXM1195) + H2O (WATER) = O2 (MNXM735438) + Steroid (MNXM739431) + 2 a reduced  adrenodoxin (MNXM804)
Not balanced or not checked.
Compounds:
- an 11beta-hydroxysteroid (MNXM10699; chebi:35346), C19H31O*, charge 0, SMILES [*]C1CCC2C3CCC4CCCCC4(C)C3[C@@H](O)CC12C
- an oxidized adrenodoxin (MNXM1195; metacycM:Oxidized-adrenal-ferredoxins), Fe2S2*8, charge 2, SMILES [*][*][Fe+3]1([*][*])[S-2][Fe+3]([*][*])([*][*])[S-2]1
- H2O (WATER; mnx:WATER), H2O, charge 0, SMILES [H]O[H]
- O2 (MNXM735438; chebi:15379), O2, charge 0, SMILES O=O
- Steroid (MNXM739431; keggC:C00377)
- a reduced  adrenodoxin (MNXM804; metacycM:Reduced-adrenal-ferredoxins), Fe2S2*8, charge 1, SMILES [*][*][Fe+2]1([*][*])[S-2][Fe+3]([*][*])([*][*])[S-2]1
EC numbers: 1.14.15.4 (steroid 11beta-monooxygenase)

The same reaction in each source database:
- KEGG R02726 (steroid,reduced-adrenal-ferredoxin:oxygen oxidoreductase (11-hydroxylating)): 2 Reduced adrenal ferredoxin + Steroid + Oxygen + 2 H+ <=> 11beta-Hydroxysteroid + 2 Oxidized adrenal ferredoxin + H2O
